A drug

## Properties
* Formula: (C48H63N5O9)2. 3H2SO4
* Exact mass: 2000.8273
* Mol weight: 2002.32

## Efficacy
* Antineoplastic, Tubulin polymerization inhibitor

## Pathways of the targets
* Gap junction (hsa04540)

## Interactions
* Drug interaction

## Class
* Antineoplastic
* DG01965  Vinca alkaloid antineoplastic

Name of this drug: Vinglycinate sulfate (USAN)
KEGG drug D06306

## Classification
* Drug groups > Antineoplastic > DG01965  Vinca alkaloid antineoplastic
* Target-based classification of drugs > Not elsewhere classified > Cellular process > Cytoskeleton > TUBB

## Comment
* Vinca alkaloid
* modification of vinblastine

## Cross-references
* CAS: 7281-31-4
* PubChem: 47207963
* LigandBox: D06306
* J-GLOBAL: J244.745B
